Organism: Homo sapiens
Assembly: Heterooctamer

Components:
double-stranded DNA (CHEBI:4705), 1 copy
H2BC11 (Histone H2B type 1-J, UniProt P06899), 2 copies
H4C1 (Histone H4, UniProt P62805), 2 copies
H3C1 (Histone H3.1, UniProt P68431), 2 copies
H2AZ2 (Histone H2A.V, UniProt Q71UI9), 2 copies

PDB structures: 3waa
Evidence: physical interaction evidence used in manual assertion (ECO:0000353); wwpdb:3waa
References: PMID 24311584

Complex: Nucleosome, variant H3.1-H2A.V-H2B.1
Complex Portal accession: CPX-5671

Nucleosomes wrap and compact DNA into chromatin, limiting DNA accessibility to the cellular machineries which require DNA as a template. Histones thereby play a central role in transcription regulation, DNA repair, DNA replication and chromosomal stability.

Properties: 1.65 tight superhelical turns of 147 base pairs of DNA are wrapped around a histone octamer to form the nucleosome core. The H3-H4 heterodimers pair to form a tetramer through interactions of a four-helix bundle (alpha2 and alpha3 of H3 from each dimer). The association of this (H3-H4)2 tetramer with DNA is the first step in nucleosome assembly. Each H2A-H2B heterodimer binds to the (H3-H4)2 tetramer via another, homologous, four-helix bundle (alpha2 and alpha3 from both H2B and H4), joining the H2B and H4 histone folds

Gene Ontology: chromatin organization (GO:0006325); nucleosome (GO:0000786)